Pathway figure: Plant homocysteine, a methionine precursor and plant’s hallmark of metabolic disorders
Paper: Plant homocysteine, a methionine precursor and plant’s hallmark of metabolic disorders. Ewa Sobieszczuk-Nowicka, et al. Front Plant Sci. 2022;13:1044944. PMC9773845, F1

Caption: Homocysteine formation and mode of action in plants. The chloroplast pathway of Hcy formation (in green); the cytosolic pathway of Hcy formation (in orange). Hcy can be converted to Hcy-thiolactone, which modifies proteins by N-homocyteinylation. Hcy can also bind to cysteine residues of a protein, forming a disulfide bound resulting in S-homocysteinylation of proteins. AdoHcy, S-adenosylhomocysteine; AdoMet, S-adenosylmethionine; Cys, cysteine; CysT, cystathionine; CBL, cystathionine β-lyase; Hcy, homocysteine, HTase, Hcy-thiolactone hydrolase; MetRS, methionyl-tRNA synthetase; MS, methionine synthase; NO, nitric oxide; SAHH, S-adenosylhomocysteine hydrolase.
